Rbp1 (MGI:MGI:97876)
GO-CAM causal activity model. Organism: Mus musculus.

Annotated activities:
- Rbp1 acts causally upstream of or within retinoic acid metabolic process (occurs in liver) [mutant phenotype: PMID 15193143]
- Rbp1 acts causally upstream of or within retinol metabolic process (occurs in liver) [genetic interaction: PMID 15193143]
- Rbp1 acts causally upstream of or within regulation of granulocyte differentiation [mutant phenotype: PMID 11222375]
- Rbp1 acts causally upstream of or within response to vitamin A [mutant phenotype: PMID 11222375]
- Rbp1 acts causally upstream of or within retinol metabolic process [mutant phenotype: PMID 15765518]
- Rbp1 has retinoid binding [author statement supported by traceable reference: PMID 11022035]